Pitpnm2 (MGI:MGI:1336192)
GO-CAM causal activity model. Organism: Mus musculus.

Annotated activities:
- Pitpnm2 has phospholipid binding [sequence alignment: PMID 11104777]
Other statements:
- Pitpnm2 (located in intracellular anatomical structure) [direct assay: PMID 10460238]